Pathway: phenylpropanoid biosynthesis
Organism: Medicago truncatula (Barrel medic) (Medicago tribuloides)

Class: Aromatic compound metabolism

Member: Cinnamyl alcohol dehydrogenase 1, gene CAD1 (MTR_1g107425), UniProt A0A072VPZ8, EC 1.1.1.195
  (E)-cinnamaldehyde + NADPH + H(+) => (E)-cinnamyl alcohol + NADP(+) [RHEA:10392]
  (E)-coniferaldehyde + NADPH + H(+) => (E)-coniferol + NADP(+) [RHEA:22444] PMID:25217505
  (E)-sinapaldehyde + NADPH + H(+) => (E)-sinapyl alcohol + NADP(+) [RHEA:45704] PMID:25217505
  (E)-4-coumaraldehyde + NADPH + H(+) => (E)-4-coumaroyl alcohol + NADP(+) [RHEA:45724] PMID:25217505
  Cofactors: Zn(2+)
  Evidence for the pathway: curator inference
Member: Cinnamoyl-CoA reductase CAD2, gene CAD2 (MTR_3g005170), UniProt G7IYC1, EC 1.2.1.44
  (E)-cinnamoyl-CoA + NADPH + H(+) => (E)-cinnamaldehyde + NADP(+) + CoA [RHEA:10620]
  (E)-coniferaldehyde + NADP(+) + CoA => (E)-feruloyl-CoA + NADPH + H(+) [RHEA:64648] PMID:25217505
  (E)-4-coumaraldehyde + NADP(+) + CoA => (E)-4-coumaroyl-CoA + NADPH + H(+) [RHEA:64652] PMID:25217505
  Location: Cytoplasm
  Function: Involved in lignin biosynthesis (By similarity). Regulates the monolignol composition by catalyzing the conversion of cinnamoyl-CoAs into their corresponding cinnamaldehydes (By similarity). Can use coumaraldehyde and coniferaldehyde as substrates, but barely sinapaldehyde (PubMed:25217505).
  Evidence for the pathway: experimental (PMID:25217505)
Member: Cinnamoyl-CoA reductase 1, gene CCR1 (MTR_2g104960), UniProt A0A072VDF2, EC 1.2.1.44, 1.2.1.-
  (E)-feruloyl-CoA + NADPH + H(+) => (E)-coniferaldehyde + NADP(+) + CoA [RHEA:64648] PMID:20876124
  (E)-4-coumaroyl-CoA + NADPH + H(+) => (E)-4-coumaraldehyde + NADP(+) + CoA [RHEA:64652] PMID:20876124
  (E)-sinapoyl-CoA + NADPH + H(+) => (E)-sinapaldehyde + NADP(+) + CoA [RHEA:64656] PMID:20876124
  (E)-cinnamoyl-CoA + NADPH + H(+) => (E)-cinnamaldehyde + NADP(+) + CoA [RHEA:10620]
  (E)-caffeoyl-CoA + NADPH + H(+) => (E)-caffeyl aldehyde + NADP(+) + CoA [RHEA:74867] PMID:20876124
  Location: Cytoplasm
  Function: Involved in the latter stages of lignin biosynthesis (PubMed:20876124). Catalyzes one of the last steps of monolignol biosynthesis, the conversion of cinnamoyl-CoAs into their corresponding cinnamaldehydes (PubMed:20876124). Mediates the conversion of feruloyl-CoA to coniferylaldehyde (PubMed:20876124). Also active, with a lower efficiency, toward coumaroyl-CoA, caffeoyl CoA and sinapoyl-CoA (PubMed:20876124). Involved in the production of floral volatile phenylpropanoids in flowers of fragrant cultivars from cinnamic acid, a common precursor with the anthocyanin biosynthesis pathway involved in flower pigmentation (By similarity).
  Evidence for the pathway: by similarity
Member: Cinnamoyl-CoA reductase 2, gene CCR2 (MTR_4g006940), UniProt G7JEE5, EC 1.2.1.44, 1.2.1.-
  (E)-feruloyl-CoA + NADPH + H(+) => (E)-coniferaldehyde + NADP(+) + CoA [RHEA:64648] PMID:20876124
  (E)-4-coumaroyl-CoA + NADPH + H(+) => (E)-4-coumaraldehyde + NADP(+) + CoA [RHEA:64652] PMID:20876124
  (E)-sinapoyl-CoA + NADPH + H(+) => (E)-sinapaldehyde + NADP(+) + CoA [RHEA:64656] PMID:20876124
  (E)-cinnamoyl-CoA + NADPH + H(+) => (E)-cinnamaldehyde + NADP(+) + CoA [RHEA:10620]
  (E)-caffeoyl-CoA + NADPH + H(+) => (E)-caffeyl aldehyde + NADP(+) + CoA [RHEA:74867] PMID:20876124
  Location: Cytoplasm
  Evidence for the pathway: by similarity
